A KEGG ortholog group

Pathways
Cytokine-cytokine receptor interaction (map04060)
IL-17 signaling pathway (map04657)
Alcoholic liver disease (map04936)

Diseases
Chronic mucocutaneous candidiasis (H01109)

Functional classification
KEGG Orthology (KO) > Brite Hierarchies > Protein families: signaling and cellular processes > Cytokine receptors
Cytokine receptors > Interleukin receptor families > IL17 receptor family

This ortholog is interleukin 17 receptor C.
KEGG ortholog K05166
Symbol: IL17RC, IL17RL

Genes in model organisms
Homo sapiens (human): IL17RC
Mus musculus (house mouse): Il17rc
Rattus norvegicus (rat): Il17rc
Danio rerio (zebrafish): il17rc

Cross-references
GO: 0030368

References
Kuestner RE et al. Identification of the IL-17 receptor related molecule IL-17RC as the receptor for IL-17F. J Immunol 179:5462-73 (2007) doi:10.4049/jimmunol.179.8.5462
